Organism: Methanocorpusculum labreanum (strain ATCC 43576 / DSM 4855 / Z)

Member: Probable L-tyrosine/L-aspartate decarboxylase, gene mfnA (Mlab_1545), UniProt A2STQ3, EC 4.1.1.11, 4.1.1.25
  L-tyrosine + H(+) = tyramine + CO2 [RHEA:14345]
  L-aspartate + H(+) = beta-alanine + CO2 [RHEA:19497]
  Cofactors: pyridoxal 5'-phosphate
  Evidence for the pathway: by sequence model

Pathway: methanofuran biosynthesis (cofactor biosynthesis) in Methanocorpusculum labreanum (strain ATCC 43576 / DSM 4855 / Z).
